Reaction: lipid (MNXM12117) + phosphate (MNXM9) = 3 18 Carbon Fatty Acid Chain (MNXM468431) + sn-glycerol 3-phosphate (MNXM66)
Not balanced or not checked.

The same reaction in each source database:
- ModelSEED: Glycerol-3-phosphate + 3 18 Carbon Fatty Acid Chain = Phosphate + Lipid

Names: Lipid Synthesis; JM_Cre_179

Source identifiers: ModelSEED rxn33897
MetaNetX MNXR180409
